Regulated entity: UDP-glucuronosyltransferase 1A1 complex, UGT1A1-1-UTG1A9-1 variant
Type: complex
Organism: Homo sapiens
Identifier: SIGNOR-C699
Members: UGT1A1, UGT1A9

Curated causal relations that act on it:
- UGT1A1 (UDP-glucuronosyltransferase 1A1) is a component of UDP-glucuronosyltransferase 1A1 complex, UGT1A1-1-UTG1A9-1 variant (complex).
  Evidence (PMID 27857056; Homo sapiens): Human UDP-glucuronosyltransferases (UGTs) play a pivotal role in phase II metabolism by catalyzing the glucuronidation of endobiotics and xenobiotics. The fluorescence resonance energy transfer (FRET) technique and co-immunoprecipitation (Co-IP) revealed stable hetero-dimerization of UGT1A1, 1A9, and 2B7 allozymes.
- UGT1A9 (UDP-glucuronosyltransferase 1A9) is a component of UDP-glucuronosyltransferase 1A1 complex, UGT1A1-1-UTG1A9-1 variant (complex).
  Evidence (PMID 27857056; Homo sapiens): Human UDP-glucuronosyltransferases (UGTs) play a pivotal role in phase II metabolism by catalyzing the glucuronidation of endobiotics and xenobiotics. The fluorescence resonance energy transfer (FRET) technique and co-immunoprecipitation (Co-IP) revealed stable hetero-dimerization of UGT1A1, 1A9, and 2B7 allozymes.